The flavonoid biosynthesis pathway in plants
Metabolic Engineering of Corynebacterium glutamicum for the Production of Flavonoids and Stilbenoids. Luan Luong Chu, et al. Molecules. 2024 May;29(10). PMC11123965, F2

Schematic overview of the flavonoid biosynthesis pathway in plants. 4CL, 4-coumarate: CoA ligase; ANS, anthocyanidin synthase; C4H, cinnamate 4-hydroxylase; CHI, chalcone isomerase; CHR, chalcone reductase; CHS, chalcone synthase; DFR, dihydroflavonol 4-reductase; F3H, flavanone 3-hydroxylase; FNS, flavone synthase; FLS, flavonol synthase; IFS, isoflavone synthase; PAL, phenylalanine ammonia-lyase; STS, stilbene synthase; UGT, UDP-glucose glucosyltransferase

Candidate Homo sapiens genes, from OCR of the figure and alias matching: STS, LYST, PAM, LRIT1, SHCBP1, SLC35A2, UGT1A, UGT1A1, UGT1A2P, UGT1A3, UGT1A4, UGT1A5, UGT1A6, UGT1A7, UGT1A8, UGT1A9, UGT1A10, UGT1A11P, UGT1A12P, UGT1A13P, UGT2A1, UGT2A2, UGT2A3, UGT2B4, UGT2B7, UGT2B10, UGT2B11, UGT2B15, UGT2B17, UGT2B24P, UGT2B25P, UGT2B26P, UGT2B27P, UGT2B28, UGT2B29P, UGT3A1, UGT3A2, UGT8
